XMP biosynthesis via salvage pathway in Nitratidesulfovibrio vulgaris (strain ATCC 29579 / DSM 644 / CCUG 34227 / NCIMB 8303 / VKM B-1760 / Hildenborough) (Desulfovibrio vulgaris)

Class: Purine metabolism

Sub-pathway: XMP from xanthine
Step 1 of 1: Xanthine-guanine phosphoribosyltransferase, gene gpt (DVU_1066), UniProt Q72D63, EC 2.4.2.-, 2.4.2.22
  guanine + 5-phospho-alpha-D-ribose 1-diphosphate => GMP + diphosphate [RHEA:25424]
  xanthine + 5-phospho-alpha-D-ribose 1-diphosphate => XMP + diphosphate [RHEA:10800]
  hypoxanthine + 5-phospho-alpha-D-ribose 1-diphosphate => IMP + diphosphate [RHEA:17973]
  Cofactors: Mg(2+)
  Location: Cell inner membrane; Peripheral membrane protein
  Evidence for the pathway: by sequence model
